Acsf2: innate immunity interactions
Curated in InnateDB. Organism: Mus musculus.

- Complex of 291 interactors (physical association; G3bp1 rna, Mug1 rna, Sepsecs rna, Kif24 rna, Rtn3 rna, Tmem210 rna, Bpifb5 rna, Bcas1 rna, Mamld1 rna, 4933411K16Rik rna, Mfge8 rna, Tead3 rna, Cope rna, P4htm rna, Dnttip1 rna, Rab11fip2 rna, Dnajc10 rna, Src rna, Fbxo28 rna, Fstl4 rna, Mrpl15 rna, Zc3h10 rna, Mob3b rna, Mt4 rna, Bdkrb1 rna, Hmox1 rna, 6030452D12Rik rna, Ubr3 rna, Ikbke rna, Ctnna1 rna, Dcaf7 rna, Kndc1 rna, Camk1g rna, Dcaf5 rna, Hira rna, Ranbp2 rna, Kpnb1 rna, Mink1 rna, BC025446 rna, 1700019G17Rik rna, Ddx17 rna, Taar9 rna, Pgf rna, Mapk8ip2 rna, Rps2 rna, Slc25a4 rna, Chid1 rna, Slc25a1 rna, Pycrl rna, Tmprss3 rna, Gm6460 rna, Draxin rna, Tnxb rna, Fus rna, Rangap1 rna, Stk17b rna, Gtpbp6 rna, Fgfr4 rna, Miox rna, 2310061C15Rik rna, Tnrc6c rna, Nlrc5 rna, Epn1 rna, Dlst rna, Neu1 rna, Asb13 rna, Rere rna, Luc7l2 rna, Srsf1 rna, Ccnc rna, Ebf4 rna, Chd4 rna, Mknk2 rna, Hadh rna, Scarf2 rna, 2310036O22Rik rna, Acsf2 rna, Cxcr4 rna, Ddi2 rna, Mtch2 rna, Zfp692 rna, Ifngr2 rna, March6 rna, Rundc3a rna, Snhg3 rna, Kpna2 rna, Sox15 rna, BC005537 rna, Hdac10 rna, Pcsk7 rna, Npm3 rna, Pfkl rna, Gabarap rna, Serpina10 rna, Ddx51 rna, Sdk2 rna, Csnk1g2 rna, Pi4ka rna, Rnf115 rna, Sumo3 rna, Gnpat rna, Masp2 rna, Tbrg4 rna, Vamp2 rna, Sdf2l1 rna, Alg9 rna, Cth rna, Parvg rna, Tssk5 rna, Sh3rf1 rna, Zranb2 rna, Sec24c rna, Recql5 rna, Psmd6 rna, Parl rna, Rsl24d1 rna, Rnf5 rna, Mdn1 rna, Rab4b rna, Rexo1 rna, Thumpd3 rna, Atp13a2 rna, Pou2af1 rna, Timm23 rna, Chd3 rna, Tmbim6 rna, Ifrd2 rna, Srsf5 rna, Gnas rna, Smg5 rna, Hnrnpab rna, Mal rna, Pex19 rna, Srpr rna, Rnf4 rna, Olfr1163 rna, Traf2 rna, Bap1 rna, Aspa rna, Shisa5 rna, Acaca rna, Ddx50 rna, Olfr684 rna, Rbx1 rna, Coq6 rna, Dtnb rna, Eif4g1 rna, Morc2a rna, Opn5 rna, Anapc2 rna, Lrrc33 rna, Rabggtb rna, Pdia6 rna, Tcf3 rna, Glt8d1 rna, Wdr61 rna, Inhbb rna, Adnp2 rna, Ilf3 rna, Ubp1 rna, Ranbp3 rna, R3hdm1 rna, Mcm7 rna, Xrn2 rna, Hiat1 rna, Mcm4 rna, Pa2g4 rna, P2rx4 rna, Dand5 rna, Slc29a1 rna, Elovl1 rna, Ccna2 rna, Rbm38 rna, Dtymk rna, Appbp2 rna, ORF61 rna, Mef2d rna, Mkrn1 rna, Tkt rna, Ddx49 rna, Dgkz rna, Amy1 rna, Nat10 rna, Ankzf1 rna, Cabin1 rna, Ptp4a2 rna, Lactb2 rna, Pml rna, Imp3 rna, Polr2d rna, Bst2 rna, Emd rna, 2010204K13Rik rna, D4Wsu53e rna, Lrrc71 rna, Rcl1 rna, Arhgap23 rna, Ahcy rna, Bhlhe40 rna, Cyb5r1 rna, Bag3 rna, Ivns1abp rna, Lphn1 rna, Ak2 rna, Spcs3 rna, Tug1 rna, Nedd8 rna, B4galt1 rna, Pitpnm2 rna, 2410001C21Rik rna, Actc1 rna, Rasal1 rna, Rnf123 rna, TDPOZ1 rna, 1300001I01Rik rna, Xrcc6bp1 rna, Rer1 rna, Cyb5b rna, Pcnp rna, Stmn1 rna, Nup62 rna, Gna11 rna, Ncapd2 rna, Dpp7 rna, Vipas39 rna, Arfgap1 rna, Cd72 rna, Mll2 rna, Klhdc2 rna, Mll3 rna, Rmnd1 rna, 2810008D09Rik rna, Wdr77 rna, Slc35c2 rna, Tlk2 rna, Pdcd6 rna, Irf3 rna, Rgl2 rna, Rrnad1 rna, Clk1 rna, BC005624 rna, Zcchc17 rna, Fermt3 rna, Dync1li1 rna, Ing4 rna, Ace rna, Mettl22 rna, Tef rna, Dnaja3 rna, Pafah1b3 rna, Pdcd11 rna, Atp2a1 rna, Sall1 rna, Ctsa rna, Atg4d rna, Rbm6 rna, Slc25a12 rna, Psmb7 rna, Dctn2 rna, Ino80 rna, Chtop rna, Fbxl3 rna, Bmi1 rna, Csnk1d rna, Arl1 rna, Clcn4-2 rna, Tuba3a rna, Oxct1 rna, Trim25 rna, Tbc1d23 rna, Pnp rna, Mbtd1 rna, Trim11 rna, Akt3 rna, Kif1c rna, Prpsap1 rna, Smap2 rna, Larp1 rna, Olfr456 rna, Supt4h1 rna, Spata2 rna, Uhrf1bp1l rna, Sae1 rna). rna immunoprecipitation, B cell, spleen, PMID 23553835